Regulon: LSM1 regulon
Organism: Saccharomyces cerevisiae S288c
Source: YEASTRACT+ (part 4 of 5)
Targets: 3964 genes: 0 with DNA binding evidence, 3964 with expression evidence, 0 with both
Sign: positive means that the factor raises the gene's expression
Systematic name: YJL124C
Product: Lsm1p

RPS6B, PCH2, RPS9B, YBR190W, RPL21A, YBR191W-A, PGI1, MCM7, DUR12, PYC2, YBR220C, PDB1, PCS60, TDP1, ROT2, AAG1, YBR242W, ARO4, YBR259W, SHM1, RIF1, PPS1, APE3, VBA2, SUL1,
PCA1, PHO89, CHA1, MRC1, PRD1, ATG22, SRO9, GFD2, HIS4, AGP1, YCL021W-A, BUD3, CIT2, SAT4, ADP1, PGK1, YCR013C, YCR018C-A, PMP1, RPS14A, BPH1, SNT1, ELO2, BUD5, TAF2,
RRT12, PWP2, TVS1, ATG15, CPR4, SSK22, SRB8, ABP1, MSH3, CDC39, HMRA1, RDS1, AAD3, MPH2, AAD4, ADY3, GUD1, BRE4, SSB1, YDL228C, WHI4, HBT1, CDC13, GDH2, ASF2,
SEC31, RPL35A, YDL185C-A, VMA1, RPL41A, AIT1, GLT1, NRP1, DHH1, CMR1, CLB3, MSH5, COP1, RPO21, RGT2, RPL35B, RPL41B, RPP1B, YDL129W, CDC48, YDL124W, CYK3, TRM3, SUB2, RPS16B,
RPL13A, RPP1A, VAM6, RPL31A, BDF2, IDP1, SYO1, RPS29B, TSR1, USO1, PSA1, STP4, PRM7, BSC1, GPR1, YDL023C, GPD1, SLX5, NTH1, SNQ2, RPL4B, KCS1, GCV1, DAS2, SES1,
RPS11A, REG1, PST2, MRH1, LYS14, KRS1, LCB2, RPS13, DOA4, SNF11, TPS2, SED1, AFR1, VTC5, DNF2, YDR094W, MSH6, SPO71, KIN1, ARO1, MTC5, YCF1, HPR1, DOP1, SWI5,
YDR149C, NUM1, YDR154C, CPR1, HOM2, SAC3, SEC7, SUP35, SCC2, ATC1, SND1, HST4, EBS1, MSS4, RAD9, YDR222W, ADK1, SIR4, RTN1, PAM1, CTA1, RKM4, EXG2, DIN7, CCC2,
YDR274C, MTH1, PHM6, GCN2, SSD1, SUR2, SUM1, TFB1, YSP2, IRC3, SWR1, MSN5, MRX8, YDR340W, YDR341C, HXT3, SBE2, CNL1, EAF1, MOR1, YPR1, XRS2, RGA2, RPP2B, EFT2,
SAC7, SXM1, HPT1, DIT2, TRS120, SIZ1, STE14, SYF1, YDR417C, RPL12B, HKR1, ARO80, NPL3, YDR433W, THI74, YDR442W, SSN2, RPS18A, PPN1, TSA2, GUK1, TOM1, PFA5, MFA1, SPP41,
JIP4, PHO8, KRE2, PAC11, IZH1, RPL37B, YDR526C, RBA50, HLR1, APA2, YRF1-1, YEL077C, POL5, RPL12A, GLY1, YEL045C, GTA1, MCM3, VMA3, YEL025C, GEA2, PXP1, PMP2, NPP2, MIT1,
YEA6, FMP52, YND1, SPC25, ISC1, SBH2, YAT2, MIG3, ARB1, PHM8, KRE29, ERG28, HOM3, HIS1, FCY2, RPL34A, HMF1, FCY21, FCY22, GPP2, VHR2, ARG56, VTC1, ALD5, RPS24A,
PTP3, DOT6, PTC2, RPS8B, NUP157, FLO8, KAP123, TMN3, BOI2, SPR6, RPL23B, DSE1, RSP5, SAK1, COM2, RPS26B, PMD1, YER138W-A, SPI1, UBP3, YER152C, PET122, OXA1, BEM2, YER158C,
CHD1, PAB1, DNF1, BCK2, RPH1, BRR2, YER181C, YER186C, YER187W, YER188W, YRF1-2, YFL068W, YFL067W, YFL066C, YFL064C, THI5, AGP3, DAK2, ALR2, SWP82, ACT1, TUB2, RPL22B, RIM15, YFL032W,
HAC1, STE2, GAT1, HXT10, BLM10, VTC2, GCN20, AIP5, FAB1, PES4, RPL2A, RPL29, PHO4, IRC7, MNT2, GUS1, ADE57, KIP3, CLG1, MIG2, CHC1, ARO8, MDS3, GCN1, YGL193C,
IME4, RPS26A, TPN1, TOS3, YGL176C, XRN1, HUR1, PMR1, RAD54, SUT1, ARI1, AMS1, INO80, RPL9A, YGL140C, SEC27, MRM2, RPL1B, SNT2, SCS3, RPS2, GPG1, ARO5, CDC20, YGL114W,
SLD3, RPL28, YGL102C, USE1, PAN2, NUP145, DBP3, RPL7A, PUS2, TIF4632, VIR1, MIG1, RPL24A, RPL30, CWH41, TRP5, ALK1, KAP122, PUF4, PDR1, LEU1, PMA1, PMC1, CDH1, YGR017W,
YGR018C, RPS25A, IMO32, RPL26B, CAX4, ACB1, YGR039W, KSS1, RSC1, SPR3, ERG25, ADE6, ART5, ROM1, YGR079W, RPL11B, PDC6, UTP22, DBF2, VAS1, TPC1, ASK10, ESP1, CLB1, YGR115C,
SPT6, RPS23A, MEP1, YGR122C-A, PPT1, VSB1, YGR126W, CAF130, TPO2, SKN1, ECL1, RPL24B, CHO2, NSR1, YGR160W, TIF4631, PSD2, YGR176W, ATF2, RNR4, UBR1, TDH3, YPP1, ELP2, YGR201C,
ADE3, YGR210C, SLI1, RTA1, RPS0A, CCH1, CRM1, AZR1, PHO81, PFK1, YAP1802, LSC2, SDA1, RIE1, ENO1, MTM1, RAD2, YGR259C, TNA1, MES1, YGR265W, YTA7, SLH1, SCW4, YOR1,
UPA1, ZUO1, BIO2, YRF1-3, YHL050C, YHL049C, VMR1, RPL8A, ECM29, OCA5, WSC4, YHL026C, SNF6, RPS20, YHL008C, STE20, RPL14B, GPA1, ERG11, RPL27A, DED81, YHR020W, RPS27B, MYO1, DAP2,
YHI9, ERC1, MSC7, SRB2, NCP1, CPR2, SSZ1, TRM5, OSH3, NMD2, YHR078W, IRE1, LAM4, KSP1, HXT1, KIC1, SBE22, SET1, MSH1, ANS1, YHR131C, WSS1, SPL2, YHR140W, RPL42B,
DSE2, YHR145C, SKG6, MTC6, LAM1, SOL3, DNA2, PRP8, ENO2, ROF1, OYE2, KOG1, GPI16, AIM46, SMN1, RPS4B, MNL1, SCH9, SKN7, PHO12, YHR218W, YHR219W, YIL177C, VTH1, CSS1,
YIL165C, NIT1, BNR1, ESL1, MLP2, RPL40A, SLN1, RPL16A, TAO3, STH1, SIM1, RPI1, NUP159, COX5B, UTP25, AVT7, KTR7, SDS3, HOP1, RPS24B, YIL067C, YIL060W, GPP1, RPL34B, MMF1,
DFG10, NEO1, SYG1, MET30, ULP2, SSM4, IRR1, RPL2B, VID28, PDR11, TIR3, FAA3, INP51, YIR016W, DAL1, MGA2, NRE1, GTT1, YJL225C, VTH2, YJL213W, OPT1, LAA1, PHO90, UBP12,
ELO1, CDC6, RPS14B, RPS22A, RPL39, BUD19, RPL17B, CPS1, HAL5, YJL163C, HSP150, FAR1, VPS35, TIF2, RPS21B, MRS3, URA2, TRK1, PBS2, SPT10, LSM1, YJL118W, NCA3, UTP10, PRM10,
YJL107C, GSH1, SAP185, BCK1, RNR2, RRN7, BBC1, MPS3, TPH3, YJL015C, VTC4, CYR1, ILV3, REC107, BNA1, RBH2, GEA1, RAV1, URB2, SSC1, UTR1, TOR1, LIA1, BNA2, BIR1,
JSN1, BUD4, SOD1, ADO1, ECM27, LIH1, CPA2, RPS5, RSF2, EFM3, NMD5, MET5, HOM6, HIR3, RPS4A, YJR146W, HMS2, BAT2, DAL5, FRE2, URA1, OXP1, UBA1, STE6, LOS1,
TOR2, PTK1, PEX1, PXA2, ASH1, LOT5, FAS1, PRS1, RPL17A, LST4, SNU114, KDX1, ELF1, APE2, YKL153W, GPM1, MYO3, DGR2, SEG2, GFA1, APE1, HSL1, YPF1, YJU2, SRX1,
TEF4, SMY1, YKL070W, FBA1, NUP120, TMA19, DEF1, SFK1, RGT1, YKL030W, MAE1, TCD2, URA6, PUT3, URB1, UFD4, RPL14A, ALY1, BCH2, CAF4, UTH1, UIP5, TRK2, YSR3, DYN1,
RPS21A, TIF1, KTR2, DRE2, SIS2, YKR075C, ECM4, TRZ1, TGL4, RPL40B, MLP1, ESL2, UBP11, BAS1, VBA5, YLL067C, YLL066C, GTT2, YLL056C, FRE6, LDB18, YBT1, RPL8B, VPS13, UBI4,
ENT4, GPI13, SSA2, SPA2, COX19, DPS1, BPT1, PUF3, YEH1, SFI1, PPR1, IZH3, RPL15A, YLR030W, YLR031W, RAD5, MLH2, AFB1, TRX1, PDC1, YLR046C, FRE8, RPS0B, OSW2, SPT8,
ERG3, SHM2, RPL22A, BUD28, BMT6, LAM6, RFU1, BUD20, RAX2, SMC4, CSF1, SUL2, GIS3, KIN2, CHA4, REA1, YLR108C, AHP1, CFT2, YPS3, ZRT2, ACE2, NHA1, YLR149C-A, STM1,
ACS2, ASP3-1, ASP3-2, ASP3-3, ASP3-4, RPS31, YLR179C, RPL37A, ATG26, MMR1, HRD3, CRR1, UCC1, BNA5, MAP1, IRC20, YEF3, HAP1, RED1, RPS28B, PDR8, YCS4, PIG1, MCM5, YLR278C,
CTS1, RPS30A, GSP1, YLR297W, ECM38, STT4, CDC25, MMS22, RPL38, RPS25B, YLR339C, RPP0, FKS1, GAS2, RPL26A, CIS1, KAP95, BUD8, RPS22B, MDM30, ROM2, STP3, SEC61, SMC6, IKI3,
RPS29A, SKI2, DUS3, VIP1, INA1, YLR419W, DCK1, SEN1, IMD3, ECM30, CAR2, RPS1A, ECM7, RPL6B, LEU3, SST2, FMP27, YRF1-4, YRF1-5, YML133C, YML131W, ERG13, PHO84, NAB6, YML116W-A,
ATR1, MDM1, NUP188, ARG81, YML082W, HMG1, RPL6A, TCB3, DAK1, ORC1, RPS1B, PIF1, NTE1, HUG1, IMD4, GAL80, RRN11, SRC1, USA1, TSA1, RPS18B, RPS17A, NSE5, GIS4, YML003W,
VRL1, CLU1, ERG5, SOK2, HOF1, MSN2, CCS1, ARG80, YMR046W-A, NAT4, RCO1, PDS5, NAM7, SEG1, YMR090W, SNZ1, MUB1, LAF1, ILV2, ASC1, SHH3, ASI1, RPL15B, SAS2, ECM16,
RPL13B, RPS16A, DNF3, INP2, ALD2, EAR1, DDR48, YMR173W-A, ECM5, MMT1, RGM1, HSC82, GCV2, SGS1, ICY1, YMR196W, CIK1, ERG2, PFK2, HFA1, CEF1, GAS3, SKY1, GUA1, ESC1,
UBP8, ORA1, RRP5, RPS10B, RPL20A, FAA4, RKR1, GTO3, TRM732, TPS3, RSN1, ZDS1, ATR2, CAT8, YKU70, HAS1, LCB1, ADH2, UBP15, GAS1, PSE1, TGL3, YMR317W, ADH6, FET4,
YMR320W, YRF1-6, RPS19B, RPL18B, MON2, WSC2, POP3, BNI1, PIK1, POL2, ORC5, ATX1, SIP3, RTC4, RAD50, CRS1, SUI1, SLA2, ATG2, YNL234W, BNI4, POP1, ADE12, PPN2, SSB2,
PSY2, YNL190W, SWT21, UBP10, RHO5, YNL179C, RPS3, TDA7, APC1, YNL171C, RIA1, RPL42A, YGP1, ALF1, MFA2, AAH1, YNL140C, THO2, YNL134C, FAR11, NMA111, DCP2, DBP2, INP52, POL1,
RPS7B, APP1, YNL092W, NST1, TOP2, TCB2, MKT1, APJ1, RPL16B, FKH2, SUN4, AQR1, YNL058C, YNL057W, VAC7, BOP3, FAP1, HDA1, HEF3, SPO1, PHO91, ACC1, ARE2, SSK2, LYS9,
BRE5, NOG2, HOL1, BIO5, YNR065C, BSC5, BDS1, HXT11, HPF1, RIB4, PPM2, ARG8, RTC1, PFK27, ALR1, RPL25, MDH2, TRM13, RPS19A, RPL18A, MSN1, MSB4, WSC3, NDJ1, ITR2,
PKH2, ADH1, ATG34, IRA2, AVO1, YOL075C, HST1, MAM3, GPD2, ARG1, YOL046C, PSK2, RPS15, RPP2A, SIN3, IZH2, AUS1, YOR012W, RTS1, YOR015W, ROD1, DDL1, HST3, EXO1, AKR2,
STD1, RSB1, VHS3, NOB1, YOR062C, RPL3, MSA1, GYP1, NRT1, YOR072W, RTS2, BUD21, WHI5, LPX1, TCB1, RKI1, RPS7A, RAS1, RGS2, LEU9, INP53, CEX1, RPO31, RIO1, UBP2,
RGA1, AFI1, EFT1, SIA1, ELG1, RPB2, PDR5, PNS1, RPS28A, RPS30B, MSB1, SPR1, ULS1, PEX27, DED1, RET1, PTP2, STE4, STE13, ODC2, HER1, WTM1, KIN4, ABP140, DSE3,
PAC1, VPH1, SNF2, YPK9, RPS10A, UAF30, BUD7, YOR302W, CPA1, MCH5, RPL20B, SFG1, FAA1, PMT3, LDB19, FRT1, YOR325W, MYO2, PDR10, VMA4, ALA1, KRE5, TEA1, YOR338W, RPA190,
YOR342C, TYE7, REV1, VTS1, RPS12, MRS6, GPB1, NUD1, GDH1, YRF1-7, PLC1, DIP5, RPL36B, GYP5, IQG1, HSP82, FAS2, YPL229W, ALG5, NEW1, FLC1, RPL1A, BMS1, YPL216W, AFT2,
RPL7B, YPL197C, MRN1, RTT10, CTI6, PPQ1, SPT14, CDC60, TGS1, PRM4, KIP2, PEP4, PPT2, PXA1, RPL33A, YPL142C, FRK1, GIP3, RDS2, RPL5, KAP120, BEM3, GDE1, SSE1, SYH1,
EEB1, SSU1, GLR1, RPS6A, RLM1, YPL088W, SEC16, MOT1, RPL21B, GCR1, YPL068C, HTC1, CWC27, ALD6, PDR12, DIG1, CAM1, SSN3, PMA2, SVL3, ERG10, SKS1, RAD1, VTC3, CTF19,
IRC15, HST2, CIP1, RRP12, CHL1, NCR1, CIT3, PDH1, YPR002C-A, HAA1, RPA135, AGC1, SDD4, GLN1, RPL43A, YPR044C, ATG11, SMK1, SPE3, TKL1, TEF1, RPL11A, FHL1, RGC1, HOB2,
CLB2, CLB5, THI22, AXL1, YPR127W, RPS23B, MEP3, TAZ1, ASN1, TPO3, TDA6, MMS1, CSA1, DPB2, DPM1, GDB1, SKI3, YPR202W, OLI1, COX2, GDH3, OAF1, GCV3, CLN3, CDC19,
GIP4, MYO4, FRT2, DRS2, LTE1, PMT2, PSK1, CYS3, SSA1, YAL004W, EFB1, VPS8, TFC3, KIN3, YAT1, SWH1, PHO11, IMD1, YBL113C, YBL111C, YBL107W-A, SRO77, PKC1, ECM21, BNA4,
BRN1, MRX3, RPL32, TEL1, RPL23A, BOI1, YBL081W, NUP170, YBL077W, ILS1, RPS8A, YBL070C, AST1, SEF1, KIP1, SKT5, TOD6, SAS3, EDE1, ECM13, FUI1, URA7, POL12, STU1, RIB1,
RPL19B, PEP1, RRN6, FMT1, SCT1, PDR3, UTP20, NTH2, FLR1, IPP1, MNN2, KAP104, GAL10, FUR4, OLA1, YPK3, RPL4A, HMT1, CHS2, QDR3, GIP1, ZTA1, RPS11B, YRO2, PRP6,
CNM1, TIP1, TAT1, PFF1, ECM33, UBC4, MIS1, RPL19A, IST2, KHA1, SRS2, SIP4, ARG3, ALY2, TAX4, IML2, SCP160, PRY1, PRY3, TDH1, IRC8, MTR4, SDH9, GYP6, NSP1,
NUP192, KAR2, VPS53, YPR204W, YCR024C-B, LYS20, MIN10, YGL188C-A, YGR240C-A, MCO6, YKL068W-A, YLR264C-A, YLR342W-A, MIP6, YRF1-8, YAL037C-A, YOR192C-C, NAG1, YBL100W-C, YLR157W-D, YLR157W-E, WIP1, MIN7, YCL048W-A, YER190C-B,
MIN9, YAL037C-B, YBL113W-A, YBR109W-A, YEL077W-A, YEL053W-A, YEL032C-A, YER068C-A, YER152W-A, YER165C-A, YER190C-A, YFL031C-A, YFR009W-A, YGL123C-A, YGR296C-A, YGR296C-B, YHL050W-A, YHR063W-A, YHR218W-A, YHR219C-A, YIL177W-A, YIL115W-A, YJL225W-A, YJL026C-A, YJR140W-A,
YKR075W-A, YLL067W-A, YLL066W-A, YLL044W, YLR286W-A, YLR466C-A, YLR467C-A, YML133W-B, YML133W-A, YMR141W-A, YNL339W-B, YNL339W-A, YOR108C-A, YOR161W-B, YOR335W-A, YOR396C-A, YPL283W-B, YPL283W-A, YPL250W-A, YPR204C-A

RNA-seq analysis - WT vs TF Deletion (indirect evidence; Loll-Krippleber 2017, PMID 28916784). Strain BY4741. Condition: Grown to mid-logarithmic phase in YPD and then treated with 200 mM hydroxyurea (HU), and sampled after 2h. Transcription factor gene deletion. Genes positively regulated (1235):
NHP6B, YBR090C, PHO3, PHO5, VPS15, VID24, AIM3, CYC8, RAD16, LYS2, TEF2, VMA2, MEC1, IRA1, ADH5, TBS1, SPP381, RIB7, ICS2, AMN1, SMY2, RPS6B, PCH2, RPS9B, RPL21A,
MCM7, COS111, DUR12, PYC2, PDB1, PCS60, AAG1, RRT2, ARO4, MTC4, YBR259W, SHM1, RIF1, PPS1, YBR287W, VBA2, SUL1, PCA1, PHO89, MAL31, MRC1, GFD2, HIS4, YCL021W-A, BUD3,
YCL002C, SAT4, POL4, YCR018C-A, PMP1, RPS14A, BPH1, SNT1, TAF2, TVS1, ATG15, SSK22, SRB8, ABP1, MSH3, CDC39, RDS1, AAD3, AAD4, ADY3, GUD1, BRE4, SSB1, YDL228C, WHI4,
GDH2, YCX1, SEC31, SNF3, UFD2, YDL185C-A, VMA1, AIT1, GLT1, NRP1, DHH1, YDL159W-A, CMR1, CLB3, MSH5, LDB17, COP1, RPO21, RGT2, RPL41B, CDC53, YDL129W, CDC48, CYK3, TRM3,
SUB2, RPS16B, RPL13A, RPP1A, VAM6, RPL31A, AHK1, IDP1, SYO1, USO1, STP4, SIR2, PRM7, BSC1, GPR1, SLX5, SNQ2, RPL4B, KCS1, SES1, REG1, MRH1, LYS14, KRS1, DBF4,
TPS2, SED1, VPS41, PDC2, AFR1, VTC5, DNF2, YDR094W, GIS1, MSH6, STE5, SPO71, KIN1, ARO1, MTC5, YCF1, HPR1, DOP1, SWI5, YDR149C, NUM1, YDR154C, CPR1, HOM2, SAC3,
SSY1, SEC7, SCC2, ATC1, SND1, EBS1, MSS4, ADR1, YDR222W, CRF1, HTA1, SIR4, IVY1, AMD2, PRP28, VHS1, PAM1, EXG2, DIN7, CCC2, YDR274C, MTH1, PHM6, GCN2, SSD1,
CFT1, SUM1, YSP2, IRC3, SWR1, MSN5, YDR340W, YDR341C, HXT3, SBE2, CNL1, EAF1, ESC2, MOR1, RGA2, RPP2B, EFT2, SAC7, SXM1, HPT1, TRS120, SIZ1, STE14, SYF1, YDR417C,
RPL12B, HKR1, APT2, YDR442W, SSN2, YDR444W, ADA2, PPN1, GUK1, TOM1, MFA1, SPP41, JIP4, PHO8, KRE2, PAC11, VPS3, RPL37B, FPR2, URC2, APA2, YRF1-1, YEL077C, CIN8, POL5,
RPL12A, GLY1, YEL045C, MCM3, YEL025C, YEL023C, GEA2, PMP2, MIT1, YND1, SEC3, SBH2, YAT2, MIG3, ERG28, MEI4, SAP1, HIS1, FCY2, HMF1, PCL6, FCY22, CEM1, VHR2, ARG56,
VTC1, PTP3, DOT6, PTC2, SHC1, UBP9, RPS8B, NUP157, KAP123, SWI4, BOI2, SPR6, RPL23B, RSP5, SAK1, PMD1, GDI1, YER138W-A, MAG1, YER152C, BEM2, YER158C, CHD1, PAB1, DNF1,
BCK2, RPH1, RAD3, BRR2, YRF1-2, YFL066C, AQY3, ALR2, SWP82, LAM5, ACT1, TUB2, RPO41, RPL22B, RIM15, SMC1, BLM10, VTC2, MSH4, GCN20, AIP5, FAB1, CSS2, MET10, SMC2,
RPL2A, RPL29, PHO4, IRC5, SAP155, MNT2, GUS1, DOC1, ADE57, SAP4, KIP3, CLG1, NCS6, MIG2, CHC1, ARO8, MDS3, GCN1, IME4, RPS26A, TPN1, TOS3, XRN1, HUR1, PMR1,
RAD54, SUT1, ARI1, AMS1, INO80, RPL9A, HUL5, YGL140C, RPL1B, ITC1, SNT2, SCS3, RPS2, CDC20, YGL114W, LSG1, PAN2, SPC105, NUP145, YGL081W, RPL7A, HSF1, VIR1, MIG1, RPL24A,
TRP5, ALK1, KAP122, PUF4, PDR1, LEU1, PMA1, PMC1, YGR017W, KSS1, RSC1, ADE6, ART5, ROM1, NNF2, UTP22, DBF2, VAS1, ASK10, ESP1, CLB1, SPT6, MEP1, VSB1, CAF130,
SKN1, ECL1, RPL24B, CHO2, NSR1, YGR160W, TIF4631, PSD2, YGR176W, RNR4, UBR1, BUB1, YPP1, RPS0A, CCH1, CRM1, AZR1, PHO81, YGR237C, PFK1, LSC2, SDA1, MGA1, RIE1, GND2,
RAD2, YGR259C, TNA1, MES1, YGR269W, YTA7, SLH1, TAF1, SCW4, YOR1, ZUO1, IMA1, YRF1-3, YHL050C, VMR1, RPL8A, ECM29, OCA5, WSC4, YHL026C, RPS20, PRS3, STE20, GPA1, RPL27A,
DED81, YHR020W, YHR022C, MYO1, DAP2, YHI9, ERC1, SRB2, NCP1, SSZ1, OSH3, NMD2, YHR078W, IRE1, LAM4, KSP1, HXT1, SFB3, KIC1, SBE22, SET1, YHR131C, SPL2, RPL42B, YHR145C,
SKG6, MTC6, LAM1, SOL3, DNA2, PRP8, STB5, OYE2, KOG1, GPI16, NVJ1, AIM46, RPS4B, MNL1, SCH9, SKN7, YHR210C, PHO12, YHR218W, YHR219W, YIL177C, VTH1, CSS1, NIT1, BNR1,
ESL1, MLP2, RPL40A, SLN1, ASG1, TAO3, STH1, SIM1, POG1, RPI1, NUP159, HOS4, KTR7, SDS3, SER33, YIL067C, YIL060W, YIL054W, RPL34B, MET30, SSM4, IRR1, RPL2B, VID28, FAA3,
INP51, MPH1, DAL1, MGA2, NRE1, YJL225C, YJL213W, LAA1, PHO90, ELO1, CDC6, RPL39, BUD19, HAL5, HSP150, FAR1, VPS35, YAK1, MRS3, URA2, TRK1, PBS2, SPT10, LSM1, NCA3,
UTP10, PRM10, YJL107C, GSH1, SAP185, BCK1, RNR2, TPH3, VTC4, CYR1, MPP10, ILV3, REC107, BNA1, RBH2, GEA1, RAV1, URB2, SSC1, CBF1, TOR1, BNA2, BIR1, BUD4, RPS5,
RSF2, NMD5, MET5, IML1, HOM6, HIR3, RPS4A, HMS2, BAT2, DAN4, DAL5, AAD10, FRE2, URA1, OXP1, UBA1, STE6, LOS1, TOR2, PTK1, PEX1, PXA2, PRS1, LST4, SNU114,
NNK1, KDX1, APE2, CTK1, MYO3, DGR2, OAC1, HAP4, SEG2, GFA1, APE1, HSL1, BUD2, SMY1, MSN4, NUP120, TMA19, DEF1, RGT1, YKL030W, MAE1, URA6, SPT23, PUT3, URB1,
UFD4, ALY1, SAP190, SPO14, UTH1, DYN1, RPS21A, GLG1, TIF1, KTR2, OAF3, SIS2, YKR075C, ECM4, TRZ1, NUP133, TGL4, MLP1, ESL2, UBP11, BAS1, SIR1, YLL067C, YLL066C, GTT2,
YLL056C, FRE6, LDB18, YBT1, RPL8B, VPS13, UBI4, ENT4, SPA2, COX19, DPS1, BPT1, PUF3, YEH1, PSR1, SFI1, UBR2, RPL15A, YLR030W, RAD5, RIC1, AFB1, NFG1, TRX1, PDC1,
STU2, YLR046C, FRE8, OSW2, SPT8, LAM6, RFU1, BOS1, RAX2, SMC4, CSF1, GIS3, IOC2, KIN2, CHA4, REA1, YLR108C, CFT2, MSL5, ZRT2, ACE2, NHA1, YLR149C-A, STM1, ACS2,
ASP3-1, ASP3-2, ASP3-3, ASP3-4, RPS31, YLR179C, ATG26, MMR1, IFH1, UCC1, IRC20, YEF3, YLR257W, RPS28B, PDR8, YCS4, PIG1, MCM5, YLR278C, CTS1, YLR297W, ECM38, STT4, CDC25, MMS22,
YLR339C, RPP0, FKS1, GAS2, RPL26A, BUD8, ROM2, SMC6, IKI3, SKI2, DUS3, VIP1, YLR419W, DCK1, TUS1, SEN1, IMD3, ECM30, SIR3, LEU3, FMP27, YRF1-4, YRF1-5, YML133C, YML131W,
ERG13, NAB6, YML116W-A, ATR1, ZDS2, MDM1, NUP188, YML082W, TDA9, HMG1, RPL6A, DAK1, ORC1, RPS1B, PIF1, NTE1, HUG1, IMD4, GAL80, RSE1, RRN11, SRC1, USA1, NSE5, GIS4,
YML003W, VRL1, PLB1, CLU1, HOF1, MSN2, YMR046W-A, STB2, NAT4, PDS5, NAM7, MUB1, LAF1, YPK2, YKU80, ILV2, ASC1, ASI1, YMR119W-A, EPO1, ECM16, GAT2, RPL13B, RPS16A, DNF3,
INP2, MLH1, EAR1, DDR48, YMR173W-A, ECM5, RGM1, RTP1, GCV2, SGS1, YMR196W, CIK1, ERG2, PFK2, HFA1, CEF1, SKY1, GUA1, ESC1, ORA1, RRP5, PEP5, FUS2, RPL20A, RKR1,
GTO3, PET111, TRM732, TPS3, RRN9, ZDS1, FCP1, CAT8, YKU70, UBP15, PSE1, TGL3, ADH6, YRF1-6, RPS19B, CLA4, MON2, YNL296W, RIM21, TOF1, BNI1, PIK1, POL2, ORC5, SIP3,
FOL1, RTC4, RAD50, MPA43, SUI1, SLA2, ATG2, LAP3, KEX2, SIN4, YNL234W, JJJ1, POP1, PPN2, SSB2, SPS18, PSY2, GCR2, SWT21, UBP10, RHO5, YNL179C, TDA7, APC1, YNL171C,
RIA1, YGP1, ALF1, MPF1, AAH1, YNL140C, THO2, YNL134C, FAR11, SPC98, NMA111, DCP2, DBP2, INP52, POL1, APP1, NST1, TOP2, TCB2, MKT1, APJ1, RPL16B, FKH2, SUN4, AQR1,
YNL058C, YNL057W, VAC7, MSG5, BOP3, FAP1, HDA1, HEF3, SPO1, PHO91, ACC1, ARE2, SSK2, PET494, LYS9, BRE5, NOG2, HOL1, YNR066C, YNR068C, BSC5, BDS1, NOP8, RIB4, PPM2,
ARG8, RTC1, PFK27, ALR1, RPL25, MDH2, RPL18A, RRI2, MSN1, MSB4, WSC3, NDJ1, ITR2, PKH2, SDD3, DUF1, IRA2, RTG1, CRT10, ARG1, YOL046C, PSK2, SMC5, SIN3, SGT2,
AUS1, ROD1, DDL1, EXO1, AKR2, WHI2, STD1, YOR050C, VHS3, YOR055W, NOB1, ASE1, YOR062C, RPL3, MSA1, NRT1, DIA2, LPX1, CMR2, RKI1, RPS7A, RGS2, LEU9, INP53, CEX1,
AZF1, RPO31, RIO1, UBP2, RGA1, EFT1, SIA1, ELG1, RPB2, PDR5, NFI1, PNS1, YRR1, YRM1, RPS30B, MSB1, ULS1, RET1, ODC2, HER1, KIN4, IRC13, ABP140, NAT5, VPH1,
SNF2, YPK9, RPS10A, BUD7, YOR302W, CPA1, ISW2, MCH5, SFG1, LDB19, FRT1, YOR325W, MYO2, PDR10, SCD5, MIP1, ALA1, KRE5, TEA1, YOR338W, RPA190, TYE7, YOR345C, REV1, VTS1,
PIP2, RPS12, MRS6, GPB1, GDH1, YRF1-7, FEX2, SAM4, PLC1, GYP5, IQG1, FAS2, NEW1, FLC1, RPL1A, BMS1, YPL216W, RSA1, MRN1, RTT10, CTI6, PPQ1, REV3, MLH3, CDC60,
AIM44, KIP2, PEP4, RAD53, YPL150W, ATG5, PPT2, PXA1, FRK1, GIP3, RPL5, KAP120, DBP1, BEM3, GDE1, SSE1, SYH1, SSU1, RPS6A, RLM1, YPL088W, SEC16, MOT1, RPL21B, GCR1,
YTA6, MUK1, HTC1, ALD6, PDR12, DIG1, CAM1, SSN3, PMA2, SVL3, SKS1, MET12, RAD1, VTC3, CTF19, IRC15, HST2, CIP1, RRP12, CHL1, CIT3, YPR002C-A, HAA1, RPA135, AGC1,
SDD4, GLN1, RPL43A, YPR044C, ATG11, SPE3, TKL1, TEF1, SYT1, LEC1, FHL1, MRD1, RGC1, HOB2, CLB2, CLB5, THI22, AXL1, YPR127W, RPS23B, MEP3, TAZ1, TPO3, TDA6, MMS1,
JIP5, CSA1, DPB2, DPM1, GDB1, SKI3, HPA2, OPT2, YPR202W, COX2, GDH3, OAF1, CLN3, CDC19, FUN19, GIP4, MYO4, LTE1, FUN30, PSK1, EFB1, VPS8, KIN3, SWH1, PHO11,
YBL113C, YBL111C, YBL107W-A, SRO77, PKC1, ECM21, BRN1, MRX3, YBL094C, RPL32, TEL1, BOI1, CDC27, YBL081W, NUP170, YBL077W, ILS1, RPS8A, UBP13, SEF1, KIP1, SKT5, TOD6, SAS3, EDE1,
ECM13, FUI1, URA7, POL12, STU1, YBL029W, RPL19B, FUS3, FMT1, PDR3, UTP20, NTH2, FLR1, IPP1, MNN2, KAP104, FUR4, OLA1, YPK3, RPL4A, CHS2, QDR3, GIP1, ZTA1, RPS11B,
REG2, YRO2, PRP6, PFF1, ECM33, SPT7, MIS1, RPL19A, SRS2, SIP4, ARG3, ALY2, IML2, SCP160, PRY1, PRY3, MTR4, SDH9, GYP6, NUP192, VPS53, NFT1, YPR204W, YCR024C-B, YDR246W-A,
MCO6, YLR154C-H, YLR264C-A, YLR342W-A, MIP6, YRF1-8, YOR192C-C, YLR157W-D, YLR157W-E, MIN9, YAL037C-B, YAL031W-A, YBL113W-A, YDR464C-A, YEL053W-A, YER068C-A, YER165C-A, YER190C-A, YFR009W-A, YGL123C-A, YGR296C-A, YHR063W-A, YHR165W-A, YIL115W-A, YJL026C-A,
YKR075W-A, YLL067W-A, YLL066W-A, YLL044W, YLR466C-A, YML133W-A, YMR141W-A, YNL339W-A, YOR108C-A, YOR335W-A

RNA-seq analysis - WT vs TF Deletion (indirect evidence; Loll-Krippleber 2017, PMID 28916784). Strain BY4741. Condition: Grown to mid-logarithmic phase in YPD and then treated with 200 mM hydroxyurea (HU), and sampled after 4h. Transcription factor gene deletion. Genes positively regulated (1495):
NHP6B, YBR090C, PHO3, PHO5, VPS15, VID24, SND3, AIM3, CYC8, RAD16, LYS2, TEF2, VMA2, HSL7, MEC1, IRA1, ADH5, TBS1, SPP381, RIB7, ICS2, AMN1, SSE2, SMY2, DTR1,
RPS6B, PCH2, RPS9B, YBR190W, RPL21A, YBR191W-A, PGI1, MCM7, DUR12, PYC2, YBR220C, PDB1, PCS60, TDP1, ROT2, AAG1, YBR242W, ARO4, YBR259W, SHM1, RIF1, PPS1, APE3, VBA2, SUL1,
PCA1, PHO89, CHA1, MRC1, PRD1, ATG22, SRO9, GFD2, HIS4, AGP1, YCL021W-A, BUD3, CIT2, SAT4, ADP1, PGK1, YCR013C, YCR018C-A, PMP1, RPS14A, BPH1, SNT1, ELO2, BUD5, TAF2,
RRT12, PWP2, TVS1, ATG15, CPR4, SSK22, SRB8, ABP1, MSH3, CDC39, HMRA1, RDS1, AAD3, MPH2, AAD4, ADY3, GUD1, BRE4, SSB1, YDL228C, WHI4, HBT1, CDC13, GDH2, ASF2,
SEC31, RPL35A, YDL185C-A, VMA1, RPL41A, AIT1, GLT1, NRP1, DHH1, CMR1, CLB3, MSH5, COP1, RPO21, RGT2, RPL35B, RPL41B, RPP1B, YDL129W, CDC48, YDL124W, CYK3, TRM3, SUB2, RPS16B,
RPL13A, RPP1A, VAM6, RPL31A, BDF2, IDP1, SYO1, RPS29B, TSR1, USO1, PSA1, STP4, PRM7, BSC1, GPR1, YDL023C, GPD1, SLX5, NTH1, SNQ2, RPL4B, KCS1, GCV1, DAS2, SES1,
RPS11A, REG1, PST2, MRH1, LYS14, KRS1, LCB2, RPS13, DOA4, SNF11, TPS2, SED1, AFR1, VTC5, DNF2, YDR094W, MSH6, SPO71, KIN1, ARO1, MTC5, YCF1, HPR1, DOP1, SWI5,
YDR149C, NUM1, YDR154C, CPR1, HOM2, SAC3, SEC7, SUP35, SCC2, ATC1, SND1, HST4, EBS1, MSS4, RAD9, YDR222W, ADK1, SIR4, RTN1, PAM1, CTA1, RKM4, EXG2, DIN7, CCC2,
YDR274C, MTH1, PHM6, GCN2, SSD1, SUR2, SUM1, TFB1, YSP2, IRC3, SWR1, MSN5, MRX8, YDR340W, YDR341C, HXT3, SBE2, CNL1, EAF1, MOR1, YPR1, XRS2, RGA2, RPP2B, EFT2,
SAC7, SXM1, HPT1, DIT2, TRS120, SIZ1, STE14, SYF1, YDR417C, RPL12B, HKR1, ARO80, NPL3, YDR433W, THI74, YDR442W, SSN2, RPS18A, PPN1, TSA2, GUK1, TOM1, PFA5, MFA1, SPP41,
JIP4, PHO8, KRE2, PAC11, IZH1, RPL37B, YDR526C, RBA50, HLR1, APA2, YRF1-1, YEL077C, POL5, RPL12A, GLY1, YEL045C, GTA1, MCM3, VMA3, YEL025C, GEA2, PXP1, PMP2, NPP2, MIT1,
YEA6, FMP52, YND1, SPC25, ISC1, SBH2, YAT2, MIG3, ARB1, PHM8, KRE29, ERG28, HOM3, HIS1, FCY2, RPL34A, HMF1, FCY21, FCY22, GPP2, VHR2, ARG56, VTC1, ALD5, RPS24A,
PTP3, DOT6, PTC2, RPS8B, NUP157, FLO8, KAP123, TMN3, BOI2, SPR6, RPL23B, DSE1, RSP5, SAK1, COM2, RPS26B, PMD1, YER138W-A, SPI1, UBP3, YER152C, PET122, OXA1, BEM2, YER158C,
CHD1, PAB1, DNF1, BCK2, RPH1, BRR2, YER181C, YER186C, YER187W, YER188W, YRF1-2, YFL068W, YFL067W, YFL066C, YFL064C, THI5, AGP3, DAK2, ALR2, SWP82, ACT1, TUB2, RPL22B, RIM15, YFL032W,
HAC1, STE2, GAT1, HXT10, BLM10, VTC2, GCN20, AIP5, FAB1, PES4, RPL2A, RPL29, PHO4, IRC7, MNT2, GUS1, ADE57, KIP3, CLG1, MIG2, CHC1, ARO8, MDS3, GCN1, YGL193C,
IME4, RPS26A, TPN1, TOS3, YGL176C, XRN1, HUR1, PMR1, RAD54, SUT1, ARI1, AMS1, INO80, RPL9A, YGL140C, SEC27, MRM2, RPL1B, SNT2, SCS3, RPS2, GPG1, ARO5, CDC20, YGL114W,
SLD3, RPL28, YGL102C, USE1, PAN2, NUP145, DBP3, RPL7A, PUS2, TIF4632, VIR1, MIG1, RPL24A, RPL30, CWH41, TRP5, ALK1, KAP122, PUF4, PDR1, LEU1, PMA1, PMC1, CDH1, YGR017W,
YGR018C, RPS25A, IMO32, RPL26B, CAX4, ACB1, YGR039W, KSS1, RSC1, SPR3, ERG25, ADE6, ART5, ROM1, YGR079W, RPL11B, PDC6, UTP22, DBF2, VAS1, TPC1, ASK10, ESP1, CLB1, YGR115C,
SPT6, RPS23A, MEP1, YGR122C-A, PPT1, VSB1, YGR126W, CAF130, TPO2, SKN1, ECL1, RPL24B, CHO2, NSR1, YGR160W, TIF4631, PSD2, YGR176W, ATF2, RNR4, UBR1, TDH3, YPP1, ELP2, YGR201C,
ADE3, YGR210C, SLI1, RTA1, RPS0A, CCH1, CRM1, AZR1, PHO81, PFK1, YAP1802, LSC2, SDA1, RIE1, ENO1, MTM1, RAD2, YGR259C, TNA1, MES1, YGR265W, YTA7, SLH1, SCW4, YOR1,
UPA1, ZUO1, BIO2, YRF1-3, YHL050C, YHL049C, VMR1, RPL8A, ECM29, OCA5, WSC4, YHL026C, SNF6, RPS20, YHL008C, STE20, RPL14B, GPA1, ERG11, RPL27A, DED81, YHR020W, RPS27B, MYO1, DAP2,
YHI9, ERC1, MSC7, SRB2, NCP1, CPR2, SSZ1, TRM5, OSH3, NMD2, YHR078W, IRE1, LAM4, KSP1, HXT1, KIC1, SBE22, SET1, MSH1, ANS1, YHR131C, WSS1, SPL2, YHR140W, RPL42B,
DSE2, YHR145C, SKG6, MTC6, LAM1, SOL3, DNA2, PRP8, ENO2, ROF1, OYE2, KOG1, GPI16, AIM46, SMN1, RPS4B, MNL1, SCH9, SKN7, PHO12, YHR218W, YHR219W, YIL177C, VTH1, CSS1,
YIL165C, NIT1, BNR1, ESL1, MLP2, RPL40A, SLN1, RPL16A, TAO3, STH1, SIM1, RPI1, NUP159, COX5B, UTP25, AVT7, KTR7, SDS3, HOP1, RPS24B, YIL067C, YIL060W, GPP1, RPL34B, MMF1,
DFG10, NEO1, SYG1, MET30, ULP2, SSM4, IRR1, RPL2B, VID28, PDR11, TIR3, FAA3, INP51, YIR016W, DAL1, MGA2, NRE1, GTT1, YJL225C, VTH2, YJL213W, OPT1, LAA1, PHO90, UBP12,
ELO1, CDC6, RPS14B, RPS22A, RPL39, BUD19, RPL17B, CPS1, HAL5, YJL163C, HSP150, FAR1, VPS35, TIF2, RPS21B, MRS3, URA2, TRK1, PBS2, SPT10, LSM1, YJL118W, NCA3, UTP10, PRM10,
YJL107C, GSH1, SAP185, BCK1, RNR2, RRN7, BBC1, MPS3, TPH3, YJL015C, VTC4, CYR1, ILV3, REC107, BNA1, RBH2, GEA1, RAV1, URB2, SSC1, UTR1, TOR1, LIA1, BNA2, BIR1,
JSN1, BUD4, SOD1, ADO1, ECM27, LIH1, CPA2, RPS5, RSF2, EFM3, NMD5, MET5, HOM6, HIR3, RPS4A, YJR146W, HMS2, BAT2, DAL5, FRE2, URA1, OXP1, UBA1, STE6, LOS1,
TOR2, PTK1, PEX1, PXA2, ASH1, LOT5, FAS1, PRS1, RPL17A, LST4, SNU114, KDX1, ELF1, APE2, YKL153W, GPM1, MYO3, DGR2, SEG2, GFA1, APE1, HSL1, YPF1, YJU2, SRX1,
TEF4, SMY1, YKL070W, FBA1, NUP120, TMA19, DEF1, SFK1, RGT1, YKL030W, MAE1, TCD2, URA6, PUT3, URB1, UFD4, RPL14A, ALY1, BCH2, CAF4, UTH1, UIP5, TRK2, YSR3, DYN1,
RPS21A, TIF1, KTR2, DRE2, SIS2, YKR075C, ECM4, TRZ1, TGL4, RPL40B, MLP1, ESL2, UBP11, BAS1, VBA5, YLL067C, YLL066C, GTT2, YLL056C, FRE6, LDB18, YBT1, RPL8B, VPS13, UBI4,
ENT4, GPI13, SSA2, SPA2, COX19, DPS1, BPT1, PUF3, YEH1, SFI1, PPR1, IZH3, RPL15A, YLR030W, YLR031W, RAD5, MLH2, AFB1, TRX1, PDC1, YLR046C, FRE8, RPS0B, OSW2, SPT8,
ERG3, SHM2, RPL22A, BUD28, BMT6, LAM6, RFU1, BUD20, RAX2, SMC4, CSF1, SUL2, GIS3, KIN2, CHA4, REA1, YLR108C, AHP1, CFT2, YPS3, ZRT2, ACE2, NHA1, YLR149C-A, STM1,
ACS2, ASP3-1, ASP3-2, ASP3-3, ASP3-4, RPS31, YLR179C, RPL37A, ATG26, MMR1, HRD3, CRR1, UCC1, BNA5, MAP1, IRC20, YEF3, HAP1, RED1, RPS28B, PDR8, YCS4, PIG1, MCM5, YLR278C,
CTS1, RPS30A, GSP1, YLR297W, ECM38, STT4, CDC25, MMS22, RPL38, RPS25B, YLR339C, RPP0, FKS1, GAS2, RPL26A, CIS1, KAP95, BUD8, RPS22B, MDM30, ROM2, STP3, SEC61, SMC6, IKI3,
RPS29A, SKI2, DUS3, VIP1, INA1, YLR419W, DCK1, SEN1, IMD3, ECM30, CAR2, RPS1A, ECM7, RPL6B, LEU3, SST2, FMP27, YRF1-4, YRF1-5, YML133C, YML131W, ERG13, PHO84, NAB6, YML116W-A,
ATR1, MDM1, NUP188, ARG81, YML082W, HMG1, RPL6A, TCB3, DAK1, ORC1, RPS1B, PIF1, NTE1, HUG1, IMD4, GAL80, RRN11, SRC1, USA1, TSA1, RPS18B, RPS17A, NSE5, GIS4, YML003W,
VRL1, CLU1, ERG5, SOK2, HOF1, MSN2, CCS1, ARG80, YMR046W-A, NAT4, RCO1, PDS5, NAM7, SEG1, YMR090W, SNZ1, MUB1, LAF1, ILV2, ASC1, SHH3, ASI1, RPL15B, SAS2, ECM16,
RPL13B, RPS16A, DNF3, INP2, ALD2, EAR1, DDR48, YMR173W-A, ECM5, MMT1, RGM1, HSC82, GCV2, SGS1, ICY1, YMR196W, CIK1, ERG2, PFK2, HFA1, CEF1, GAS3, SKY1, GUA1, ESC1,
UBP8, ORA1, RRP5, RPS10B, RPL20A, FAA4, RKR1, GTO3, TRM732, TPS3, RSN1, ZDS1, ATR2, CAT8, YKU70, HAS1, LCB1, ADH2, UBP15, GAS1, PSE1, TGL3, YMR317W, ADH6, FET4,
YMR320W, YRF1-6, RPS19B, RPL18B, MON2, WSC2, POP3, BNI1, PIK1, POL2, ORC5, ATX1, SIP3, RTC4, RAD50, CRS1, SUI1, SLA2, ATG2, YNL234W, BNI4, POP1, ADE12, PPN2, SSB2,
PSY2, YNL190W, SWT21, UBP10, RHO5, YNL179C, RPS3, TDA7, APC1, YNL171C, RIA1, RPL42A, YGP1, ALF1, MFA2, AAH1, YNL140C, THO2, YNL134C, FAR11, NMA111, DCP2, DBP2, INP52, POL1,
RPS7B, APP1, YNL092W, NST1, TOP2, TCB2, MKT1, APJ1, RPL16B, FKH2, SUN4, AQR1, YNL058C, YNL057W, VAC7, BOP3, FAP1, HDA1, HEF3, SPO1, PHO91, ACC1, ARE2, SSK2, LYS9,
BRE5, NOG2, HOL1, BIO5, YNR065C, BSC5, BDS1, HXT11, HPF1, RIB4, PPM2, ARG8, RTC1, PFK27, ALR1, RPL25, MDH2, TRM13, RPS19A, RPL18A, MSN1, MSB4, WSC3, NDJ1, ITR2,
PKH2, ADH1, ATG34, IRA2, AVO1, YOL075C, HST1, MAM3, GPD2, ARG1, YOL046C, PSK2, RPS15, RPP2A, SIN3, IZH2, AUS1, YOR012W, RTS1, YOR015W, ROD1, DDL1, HST3, EXO1, AKR2,
